# HrcA regulon

Organism: Sphingomonas wittichii RW1
Source: RegPrecise 3
Regulator type: Transcription factor
Regulation mode: repressor
Size: 2 genes in 1 operons
Method: comparative genomics reconstruction; positions are relative to the first gene's start codon

Regulated operons:
- groS-groL. Site: CTGGCACTCGCTTCCGGTGAGTGCTAA at -100 (score 6.4). Genes: groS (Swit_3375): Heat shock protein 60 family co-chaperone GroES; groL (Swit_3376): Heat shock protein 60 family chaperone GroEL.

Biological process: Heat shock response
Effector: Heat shock
Regulator family: HrcA
Regulator locus tag: Swit_0566
Regulog: HrcA - Sphingomonadales
